apatinib
Rattus norvegicus, Comparative Toxicogenomics Database, MeSH C553458

Apatinib results in decreased activity of protein:
- Cyp2b1, Cyp2c11, Cyp2d1, Cyp2e1, Cyp3a2 (PMID 30138636)
